EC 3.4.11.15, aminopeptidase Y (SABIO-RK enzyme)
Other names: aminopeptidase Co; aminopeptidase (cobalt-activated); lysyl aminopeptidase
Class: Hydrolases > Acting on peptide bonds (peptide hydrolases) > Aminopeptidases

Reactions measured:
- H2O + L-Lysyl-p-nitroanilide <-> L-Lysine + 4-Nitroaniline
- H2O + Lys-Gly-Gly <-> Lysine + Gly-Gly
- H2O + L-Arginyl-p-nitroanilide <-> L-Arginine + 4-Nitroaniline